Organism: Pseudomonas entomophila (strain DSM 28517 / CCUG 61470 / CECT 7985 / L48)

Sub-pathway: XMP from xanthine
Step 1 of 1: Xanthine phosphoribosyltransferase, gene xpt (PSEEN5411), UniProt Q1I2W1, EC 2.4.2.22
  XMP + diphosphate = xanthine + 5-phospho-alpha-D-ribose 1-diphosphate [RHEA:10800]
  Location: Cytoplasm
  Function: Converts the preformed base xanthine, a product of nucleic acid breakdown, to xanthosine 5'-monophosphate (XMP), so it can be reused for RNA or DNA synthesis.
  Evidence for the pathway: by sequence model

Pathway: XMP biosynthesis via salvage pathway (purine metabolism) in Pseudomonas entomophila (strain DSM 28517 / CCUG 61470 / CECT 7985 / L48).
